RRP1 (SGD:S000002494)
Organism: Saccharomyces cerevisiae S288C
Type: Gene Ontology causal activity model

Annotated activities:
- RRP1 has no recorded molecular function [no data found: GO_REF:0000015]
- RRP1 acts in rRNA processing [mutant phenotype: PMID 3549696]
Other statements:
- RRP1 (located in nucleolus) [high throughput direct assay: PMID 14562095]
- RRP1 (located in nucleus) [high throughput direct assay: PMID 14562095]
- RRP1 (part of preribosome, large subunit precursor) [high throughput direct assay: PMID 17443350]